# thymidylate synthase (FAD)
KEGG ortholog K03465
Symbol: thyX, thy1
EC: 2.1.1.148

Reactions catalysed
* 5,10-Methylenetetrahydrofolate + dUMP + NADPH + H+ <=> Tetrahydrofolate + dTMP + NADP+ (R06613)

Pathways
* Pyrimidine metabolism (map00240)
* One carbon pool by folate (map00670)
* Metabolic pathways (map01100)
* Nucleotide metabolism (map01232)

Modules
* Pyrimidine deoxyribonucleotide biosynthesis, UDP => dTTP (M00938)

Functional classification
* Enzymes > 2. Transferases > 2.1  Transferring one-carbon groups > 2.1.1  Methyltransferases > 2.1.1.148  thymidylate synthase (FAD)

Genes in model organisms
* Mycobacterium tuberculosis H37Rv: thyX
* Synechocystis sp. PCC 6803: sll1635

Cross-references
* COG: COG1351
* GO: 0050797

References
* Koehn EM et al. An unusual mechanism of thymidylate biosynthesis in organisms containing the thyX gene. Nature 458:919-23 (2009) doi:10.1038/nature07973
